regulation of basement membrane organization enabled by mpzl2b, lama5 (D. rerio)
Organism: Danio rerio
Type: Gene Ontology causal activity model

Activities:
1. activity of mpzl2b [mutant phenotype: PMID 35584218]
   is causally upstream of or within regulation of basement membrane organization [mutant phenotype: PMID 35584218]
2. activity of lama5 [mutant phenotype: PMID 35584218]
   is causally upstream of or within regulation of basement membrane organization [mutant phenotype: PMID 35584218]

Gene products: lama5, mpzl2b